coenzyme A biosynthesis I

Organism: Arabidopsis thaliana
Source: AraCyc 15.0

Identifier: COA-PWY
Synonyms: CoA biosynthesis
Pathway class: Coenzyme A Biosynthesis
Part of: superpathway of pantothenate and coenzymeA biosynthesis
Linked pathways: (R)-pantothenate -> phosphopantothenate biosynthesis I
Evidence: experimental
References: PMID 16415216, 15893380, 12860978, 12614618

Summary:
General background: Coenzyme A (CoA) is a cofactor of ubiquitous occurrence in plants, bacteria and animals needed in a large number of enzymatic reactions central to intermediary metabolism, including the oxidation of fatty acids, carbohydrates, and amino acids. Coenzyme A is the common acyl carrier in prokaryotic and eukaryotic cells required for a multitude of reactions for both biosynthetic and degradative pathways amongst others forming derivatives that are key intermediates in energy metabolism [PMID 16415216].

The biosynthesis of CoA is of equal importance with regard to its recognition as a target for antibacterial drug discovery and to the association of human neurodegenerative disorder with mutations in pantothenate kinase [PMID 15893380].

About the pathway: The biosynthesis of CoA is carried out from pantothenate in five enzymatic steps. All of the enzymes involved have been recently identified in Arabidopsis thaliana and the metabolic sequence confirmed in vitro by combining the recombinant enzymes [PMID 12860978]. 

Pantothenate kinase, the enzyme catalyzing the first step, phosphorylates 4'-phosphopantothenate to 4'-phosphopantothenate followed by the addition of cysteine resulting in the formation of (R)-4'-phospho-N-pantothenoylcysteine (PPC). PPC is decarboxylated in the next reaction to 4'-phosphopantetheine and then in two successive reactions converted to CoA by the enzymatic action of 4'-phosphopantetheine adenylyltransferase and dephospho-CoA kinase [PMID 12860978] [PMID 12614618]. The reactions in the biosynthetic route towards CoA parallel the reaction sequence obtained in bacteria but differ regarding the functionality of the involved enzymes. In plants every step is catalyzed by single monofunctional enzymes, whereas in bacteria and mammals bifunctional enzymes are employed [PMID 16415216].

Reactions in order:
1. (R)-4'-phosphopantothenate + L-cysteine + CTP => H+ + R-4'-phosphopantothenoyl-L-cysteine + diphosphate + CMP (EC 6.3.2.5; P-PANTOCYSLIG-RXN)
   enzyme: phosphopantothenoylcysteine synthetase, encoded by ATCoaB (AT1G12350.1); evidence: experimental, PMID 12860978. Note: The cDNA encoding the phosphopantothenoylcysteine synthetase (PPC synthetase) was isolated from Arabidopsis thaliana and recombinant expressed in E. coli. The molecular function was shown to add cysteine forming (R)-4'-phospho-N-pantothenoylcysteine (PPC) [PMID 12860978]. This reaction is thought to be a key reaction because it forms the peptide bond between 4-phosphopantothenate and cysteine introducing (after decarboxylation) the reactive cysteamine residue of coenzyme A.
   enzyme: phosphopantothenoylcysteine synthetase, encoded by AT5G02080.5; evidence: computational
2. H+ + R-4'-phosphopantothenoyl-L-cysteine => 4'-phosphopantetheine + CO2 (EC 4.1.1.36; P-PANTOCYSDECARB-RXN)
   enzyme: phosphopantothenoylcysteine decarboxylase, encoded by AT1G48605.1; evidence: experimental, PMID 16415216
   enzyme: phosphopantothenoylcysteine decarboxylase, encoded by AtCoaC (AT3G18030.1); evidence: experimental, PMID 12860978, 12614618. Note: The cDNA encoding the phosphopantothenoylcysteine decarboxylase (PPCDC) was isolated from Arabidopsis thaliana and recombinant expressed in E. coli. The molecular function was shown to liberate carbon dioxide forming 4'-phosphopantetheine [PMID 12860978]. The enzyme has been crystallized and its reaction mechanism investigated [PMID 12614618].
3. H+ + 4'-phosphopantetheine + ATP => 3'-dephospho-CoA + diphosphate (EC 2.7.7.3; PANTEPADENYLYLTRAN-RXN)
   enzyme: 4'-phosphopantetheine adenylyltransferase, encoded by AtCoaD (AT2G18250.1); evidence: experimental, PMID 12860978. Note: The cDNA encoding the 4'-phosphopantetheine adenylyltransferase was isolated from Arabidopsis thaliana, recombinant expressed in E. coli and its molecular function confirmed [PMID 12860978].
4. 3'-dephospho-CoA + ATP => H+ + coenzyme A + ADP (EC 2.7.1.24; DEPHOSPHOCOAKIN-RXN)
   enzyme: dephospho-CoA kinase, encoded by AtCoaE (AT2G27490.1); evidence: computational, experimental, PMID 12860978. Note: The cDNA encoding the dephospho-CoA kinase was isolated from Arabidopsis thaliana and recombinant expressed in E. coli. The enzyme catalyzes the final step involved in the CoA biosyntheisi. The molecular function was shown to phosphorylate the ribosyl moiety forming CoA [PMID 12860978].

Genes (6): COAB, AT5G02080, ATHAL3B, HAL3A, COAD, ATCOAE
